Pathway: L-valine biosynthesis
Organism: Methanopyrus kandleri (strain AV19 / DSM 6324 / JCM 9639 / NBRC 100938)

Class: Amino-acid biosynthesis

Sub-pathway: L-valine from pyruvate
Step 2 of 4: Ketol-acid reductoisomerase (NADP(+)), gene ilvC (MK0832), UniProt Q8TX44, EC 1.1.1.86
  (2R)-2,3-dihydroxy-3-methylbutanoate + NADP(+) = (2S)-2-acetolactate + NADPH + H(+) [RHEA:22068]
  (2R,3R)-2,3-dihydroxy-3-methylpentanoate + NADP(+) = (S)-2-ethyl-2-hydroxy-3-oxobutanoate + NADPH + H(+) [RHEA:13493]
  Cofactors: Mg(2+)
  Function: Involved in the biosynthesis of branched-chain amino acids (BCAA). Catalyzes an alkyl-migration followed by a ketol-acid reduction of (S)-2-acetolactate (S2AL) to yield (R)-2,3-dihydroxy-isovalerate. In the isomerase reaction, S2AL is rearranged via a Mg-dependent methyl migration to produce 3-hydroxy-3-methyl-2-ketobutyrate (HMKB). In the reductase reaction, this 2-ketoacid undergoes a metal-dependent reduction by NADPH to yield (R)-2,3-dihydroxy-isovalerate.
  Evidence for the pathway: by sequence model
Step 3 of 4: Dihydroxy-acid dehydratase, gene ilvD (MK1197), UniProt Q8TW40, EC 4.2.1.9
  (2R)-2,3-dihydroxy-3-methylbutanoate => 3-methyl-2-oxobutanoate + H2O [RHEA:24809]
  (2R,3R)-2,3-dihydroxy-3-methylpentanoate => (S)-3-methyl-2-oxopentanoate + H2O [RHEA:27694]
  Cofactors: [2Fe-2S] cluster, Mg(2+)
  Evidence for the pathway: by sequence model
